# SutR regulon

Organism: Brevibacterium linens BL2
Source: RegPrecise 3
Regulator type: Transcription factor
Regulation mode: repressor
Size: 2 genes in 1 operons
Method: comparative genomics reconstruction; positions are relative to the first gene's start codon

Regulated operons:
Operon sutR-sufP
  Site: ATGATGATTTCATCAT at -29 (score 6.7)
  sutR (BlinB01001215): Predicted sulfate transport transcriptional regulator SutR, ArsR family
  sufP (BlinB01001216): Predicted sulfate permease

Biological process: Sulfur metabolism
Effector: Sulfate
Regulator family: ArsR
Regulator locus tag: BlinB01001215
Regulog: SutR - Micrococcineae
